Endoxifen (cpd16361) in ModelSEED biochemistry

formula C25H28NO2, charge 1, mass 374.0; SMILES CC/C(=C(\c1ccc(O)cc1)c1ccc(OCC[NH2+]C)cc1)c1ccccc1; InChIKey MHJBZVSGOZTKRH-IZHYLOQSSA-O

Synonyms: 4-Hydroxy-N-desmethyltamoxifen; 4-hydroxy-N-desmethyltamoxifen; N-desmethyl-4-hydroxytamoxifen

KEGG C16547; MetaCyc CPD-23695

Formed in:
- Hydroxytamoxifen => Endoxifen (rxn11797, EC 1.14.14.1)
- NADPH + O2 + H+ + N-Desmethyltamoxifen => H2O + NADP + Endoxifen (rxn11798, EC 1.14.14.1)